EDN2: pathway-derived functional interactions
Reactome functional interaction network. Organism: Homo sapiens.

EDN2 is acted on by [catalysis, shared input] CYSLTR1, CYSLTR2.
EDN2 is acted on by [catalysis] ECE1.
EDN2 is functionally linked, without direction, to [same complex, shared input] EDNRA, EDNRB, GNA11, GNA14, GNA15, GNAQ, GNB1, GNG2.